Data on one enzyme class from the literature (BRENDA)
Reaction: + 4 isopentenyl diphosphate = 4 diphosphate +

Ueda, D.; Yamaga, H.; Murakami, M.; Totsuka, Y.; Shinada, T.; Sato, T. Biosynthesis of sesterterpenes, head-to-tail triterpenes, and sesquarterpenes in Bacillus clausii: identification of multifunctional enzymes and analysis of isoprenoid metabolites (2015), ChemBioChem, 16, 1371-1377.
Organisms: Alkalihalobacillus clausii, Alkalihalobacillus clausii JCM 9138
Reaction and mechanism: (2E,6E)-farnesyl diphosphate + 4 isopentenyl diphosphate = 4 diphosphate + all-trans-heptaprenyl diphosphate ((3)) [Alkalihalobacillus clausii]; geranylgeranyl diphosphate + 2 isopentenyl diphosphate = 2 diphosphate + all-trans-hexaprenyl diphosphate ((2)) [Alkalihalobacillus clausii]; geranylgeranyl diphosphate + isopentenyl diphosphate = (2E,6E,10E,14E)-geranylfarnesyl diphosphate + diphosphate ((1)) [Alkalihalobacillus clausii]
Natural substrates and products: (2E,6E)-farnesyl diphosphate + 4 isopentenyl diphosphate -> 4 diphosphate + all-trans-heptaprenyl diphosphate (heptaprenyl diphosphate is biosynthesized from isopentenyl diphosphate and farnesyl diphosphate by heterodimeric E-IDS (HepS/T), cf. EC 2.5.1.30, low activity) [Alkalihalobacillus clausii, Alkalihalobacillus clausii JCM 9138]; geranylgeranyl diphosphate + 2 isopentenyl diphosphate -> 2 diphosphate + all-trans-hexaprenyl diphosphate (heterodimeric E-IDS (HepS/T), cf. EC 2.5.1.82) [Alkalihalobacillus clausii, Alkalihalobacillus clausii JCM 9138]; geranylgeranyl diphosphate + isopentenyl diphosphate -> (2E,6E,10E,14E)-geranylfarnesyl diphosphate + diphosphate (heterodimeric E-IDS (HepS/T), cf. EC 2.5.1.81) [Alkalihalobacillus clausii]; formation of geranylfarnesyl diphosphate and hexaprenyl diphosphate is mediated by heteromeric E-IDS2-S/L. E-IDS2-S or E-IDS2-L alone form no product from dimethylallyl diphosphate, (2E,6E)-farnesyl diphosphate, and geranylgeranyl diphosphate [Alkalihalobacillus clausii, Alkalihalobacillus clausii JCM 9138]
Substrates and products: (2E,6E)-farnesyl diphosphate + 4 isopentenyl diphosphate -> 4 diphosphate + all-trans-heptaprenyl diphosphate (heptaprenyl diphosphate is biosynthesized from isopentenyl diphosphate and farnesyl diphosphate by heterodimeric E-IDS (HepS/T), cf. EC 2.5.1.30) [Alkalihalobacillus clausii, Alkalihalobacillus clausii JCM 9138]; product identification and determination by mass spectrometry, NMR spectrometry, and TLC [Alkalihalobacillus clausii, Alkalihalobacillus clausii JCM 9138]
Metals and ions: Mg2+ (required) [Alkalihalobacillus clausii]
Function: metabolism (hexaprenyl diphosphate and heptaprenyl diphosphate, intermediates of two isoprenoid pathways (acyclic terpenes and menaquinones), are biosynthesized by one trifunctional (all-E)-isoprenyl diphosphate synthase, E-IDS. Geranylfarnesyl diphosphate/hexaprenyl diphosphate and heptaprenyl diphosphate are the primary substrates for the biosynthesis of acyclic terpenes and menaquinone-7, respectively. (All-E)-and E,Z-mixed isoprenyl diphosphates are formed by E-IDSs and Z-IDSs, respectively, which have no sequence similarity with each other) [Alkalihalobacillus clausii]; physiological function (all-trans-heptaprenyl diphosphate is biosynthesized from isopentenyl diphosphate and farnesyl diphosphate by heterodimeric E-IDS (HepS/T), and is used to produce menaquinone-7) [Alkalihalobacillus clausii]
pH optimum: 8.5 (assay at) [Alkalihalobacillus clausii]
Temperature optimum: 37 °C (assay at) [Alkalihalobacillus clausii]
Cloning: gene bcl-hept, DNA and amino acid sequence determination and analysis, recombinant expression of the His-tagged enzyme from pCold I vector as soluble protein in Escherichia coli strain BL21(DE3) [Alkalihalobacillus clausii]
Purification: recombinant soluble His-tagged enzyme from Escherichia coli strain BL21(DE3) by nickel affinity chromatography [Alkalihalobacillus clausii]

Enzyme: EC 2.5.1.B41: trifunctional (all-E)-isoprenyl diphospate synthase.
Synonyms: (all-E)-isoprenyl diphosphate synthase, E-IDS2-L, E-IDS2-S, geranylfarnesyl diphosphate/hexaprenyl diphosphate/heptaprenyl diphosphate synthase, GFPP/HexPP/HepPP synthase, HepS, HepT
BRENDA pathways: isoprenoid biosynthesis
KEGG pathways: Biosynthesis of secondary metabolites; Terpenoid backbone biosynthesis
MetaCyc pathways: C25,25 CDP-archaeol biosynthesis; heptaprenyl diphosphate biosynthesis; ophiobolin F biosynthesis; stellatic acid biosynthesis
Ueda 2015, Protein: S6AGL5, S6B6P7 (S6AGL5: gene bcl-hept; S6B6P7: gene bcl-hept) [Alkalihalobacillus clausii, Alkalihalobacillus clausii JCM 9138]
Ueda 2015, Names used: (all-E)-isoprenyl diphosphate synthase [Alkalihalobacillus clausii]; E-IDS2-L [Alkalihalobacillus clausii]; E-IDS2-S [Alkalihalobacillus clausii]; geranylfarnesyl diphosphate/hexaprenyl diphosphate/heptaprenyl diphosphate synthase [Alkalihalobacillus clausii]; GFPP/HexPP/HepPP synthase [Alkalihalobacillus clausii]; HepS [Alkalihalobacillus clausii]; HepT [Alkalihalobacillus clausii]